Curated chemical-gene interactions, Comparative Toxicogenomics Database
Organism: Rattus norvegicus

Interactions in context:
- COMT protein results in increased methylation of the compound (PMID 11160877)

Compound: tert-butylcatechol (MeSH C038096)
